# PPP4C-PPP4R2-PPP4R3A protein phosphatase 4 complex
Organism: Mus musculus
Complex Portal accession: CPX-158
Also called: PPP4C-PPP4R2-PPP4R3A PP4 complex

PP2A-type phosphatase implicated in a variety of critical biological processes. Specifically dephosphorylates H2AFX phosphorylated on 'Ser-140' (gamma-H2AFX) generated during DNA replication and required for DNA DSB repair.

Gene Ontology: protein phosphatase 4 complex (GO:0030289); phosphoprotein phosphatase activity (GO:0004721)

Components:
- Ppp4c (Serine/threonine-protein phosphatase 4 catalytic subunit, UniProt P97470)
- Ppp4r2 (Serine/threonine-protein phosphatase 4 regulatory subunit 2, UniProt Q0VGB7)
- Ppp4r3a (Serine/threonine-protein phosphatase 4 regulatory subunit 3A, UniProt Q6P2K6)

EC: 3.1.3.16
Rhea reactions: RHEA:20629, RHEA:47004
Evidence: biological system reconstruction evidence based on orthology evidence used in manual assertion (ECO:0005544)